Curated chemical-gene interactions, Comparative Toxicogenomics Database
Organism: Homo sapiens

The compound binds to protein:
- IKBKB (PMID 10967126)

Interactions in context:
- arsenite inhibits the reaction [the compound binds to IKBKB protein] (PMID 10967126)
- Dimercaprol inhibits the reaction [arsenite inhibits the reaction [the compound binds to IKBKB protein]] (PMID 10967126)
- Unithiol inhibits the reaction [arsenite inhibits the reaction [the compound binds to IKBKB protein]] (PMID 10967126)

Compound: 4',5'-bis(1,3,2-dithioarsolan-2-yl)fluorescein (MeSH C113276)
